Curated chemical-gene interactions, Comparative Toxicogenomics Database
Organism: Gallus gallus

Interactions in context:
- the compound inhibits the reaction [BMP5 protein results in increased expression of DKK1 mRNA] (PMID 15242789)
- the compound inhibits the reaction [BMP5 protein results in increased expression of FGFR3 mRNA] (PMID 15242789)
- the compound inhibits the reaction [BMP5 protein results in increased expression of SNAI1 mRNA] (PMID 15242789)
- [FSL-1 lipoprotein, synthetic co-treated with the compound] results in increased expression of TLR1 mRNA (PMID 23405061)
- [Lipopolysaccharides co-treated with the compound] results in increased expression of TLR1 mRNA (PMID 23405061)
- [FSL-1 lipoprotein, synthetic co-treated with the compound] results in increased expression of TLR2 mRNA (PMID 23405061)
- [Pam(3)CSK(4) peptide co-treated with the compound] results in increased expression of TLR2 mRNA (PMID 23405061)
- [Lipopolysaccharides co-treated with the compound] results in increased expression of TLR21 mRNA (PMID 23405061)
- [FSL-1 lipoprotein, synthetic co-treated with the compound] results in increased expression of TLR2A mRNA (PMID 23405061)
- [Lipopolysaccharides co-treated with the compound] results in increased expression of TLR2A mRNA (PMID 23405061)
- [Pam(3)CSK(4) peptide co-treated with the compound] results in increased expression of TLR2A mRNA (PMID 23405061)
- [Lipopolysaccharides co-treated with the compound] results in increased expression of TLR3 mRNA (PMID 23405061)
- [Poly I-C co-treated with the compound] results in decreased expression of TLR3 mRNA (PMID 23405061)
- [Lipopolysaccharides co-treated with the compound] results in increased expression of TLR4 mRNA (PMID 23405061)
- [Lipopolysaccharides co-treated with the compound] results in increased expression of TLR6 mRNA (PMID 23405061)
- [Lipopolysaccharides co-treated with the compound] results in increased expression of TLR7 mRNA (PMID 23405061)
- [resiquimod co-treated with the compound] results in increased expression of TLR7 mRNA (PMID 23405061)

Effects on cell and tissue processes:
- the compound inhibits the reaction [quinone results in increased regulation of NIK/NF-kappaB signaling], in Erythroblasts, Cell Line (PMID 24213144)

Compound: SB 203580 (MeSH C093642)
